phosphonopyruvate hydrolase
EC 3.11.1.3
Class: Hydrolases > Acting on carbon-phosphorus bonds > Acting on carbon-phosphorus bonds (only sub-subclass identified to date)
Also called: PPH

[Reaction]
  3-phosphonopyruvate + H2O = pyruvate + phosphate

[Reactions in KEGG]
  3-Phosphonopyruvate + H2O <=> Pyruvate + Orthophosphate (R08200)

[Substrates]
  3-phosphonopyruvate; H2O

[Products]
  pyruvate; phosphate

[Pathways]
  Phosphonate and phosphinate metabolism (map00440)
  Metabolic pathways (map01100)

[Comment]
  Highly specific for phosphonopyruvate as substrate [2]. The reaction is not inhibited by phosphate but is inhibited by the phosphonates phosphonoformic acid, hydroxymethylphosphonic acid and 3-phosphonopropanoic acid [2]. The enzyme is activated by the divalent cations Co2+, Mg2+ and Mn2+. This enzyme is a member of the phosphoenolpyruvate mutase/isocitrate lyase superfamily [3].

[Orthologs]
  phosphonopyruvate hydrolase (pphA, K19669)

[History]
  EC 3.11.1.3 created 2007

[References]
  Ternan NG et al. Initial in vitro characterisation of phosphonopyruvate hydrolase, a novel phosphate starvation-independent, carbon-phosphorus bond cleavage enzyme in Burkholderia cepacia Pal6. Arch Microbiol 173:35-41 (2000) PMID:10648102
  Kulakova AN et al. The purification and characterization of phosphonopyruvate hydrolase, a novel carbon-phosphorus bond cleavage enzyme from Variovorax sp Pal2. J Biol Chem 278:23426-31 (2003) PMID:12697754
  Chen CC et al. Structure and kinetics of phosphonopyruvate hydrolase from Variovorax sp. Pal2: new insight into the divergence of catalysis within the PEP mutase/isocitrate lyase superfamily. Biochemistry 45:11491-504 (2006) PMID:16981709
